Text mining of the figure suggests these Homo sapiens genes: ADIPOR1, ADIPOR2, APPL1, PPARA, INS, TSC1, TSC2

Caption: Adiponectin signaling pathway regulates intracellular metabolism and neuronal plasticity in (A) physiological- and (B) chronic stress-associated conditions. (A) Activation of the adiponectin receptors, which are present at synapses, orchestrates signaling pathways that are essential for proper bioenergetic balance and plasticity. AdipoR1/2 phosphorylates the APPL1 and activates the AMPK and PPARα pathways, whereas APPL1 itself forms a complex with NMDA receptors and couples neuronal activity with the activation of the insulin signaling pathway (PI3K/Akt). PI3K/Akt induces mTORC1 activity, protein synthesis, and cellular growth by suppressing TSC1/2. Upon synaptic activation, increased AMPK signaling is necessary to upregulate substrate oxidation, mitochondrial respiration and biogenesis, maintaining the intracellular energetic reserves necessary for LTP maintenance. PPARα, on the other hand, directly upregulated CREB transcription. (B) Chronic stress downregulates PPARα and AMPK expression and phosphorylation, as well as downregulates the expression of upstream modulators of the PI3K/Akt pathway, such as vascular endothelial growth factor and insulin. Currently, a direct connection between APPL1 and stress-associated deficits remains unknown.
Paper: Central Adiponectin Signaling – A Metabolic Regulator in Support of Brain Plasticity. Douglas A. Formolo, et al. Brain Plast. 2022;8(1):79-96. PMC9661362, F2
Pathway figure: Central Adiponectin Signaling – A Metabolic Regulator in Support of Brain Plasticity
